Reaction: Phospholipids + alpha-Kdo-(2->4)-alpha-Kdo-(2->6)-lipid A (E. coli) = A-GLYCEROL-ESTER + hepta-acyl lipid A (E. coli)
Not balanced or not checked.
Compounds:
- Phospholipids (MNXM1586; seedM:cpd27865), C5H5O8P*3, charge -1, SMILES [*]OP(=O)([O-])OCC(COC([*])=O)OC([*])=O
- alpha-Kdo-(2->4)-alpha-Kdo-(2->6)-lipid A (E. coli) (MNXM730505; chebi:58540), C110H196N2O39P2, charge -6, SMILES CCCCCCCCCCCCCC(=O)O[C@H](CCCCCCCCCCC)CC(=O)O[C@@H]1[C@@H](NC(=O)C[C@@H](CCCCCCCCCCC)OC(=O)CCCCCCCCCCC)[C@H](OC[C@H]2O[C@H](OP(=O)([O-])[O-])[C@H](NC(=O)C[C@H](O)CCCCCCCCCCC)[C@@H](OC(=O)C[C@H](O)CCCCCCCCCCC)[C@@H]2O)O[C@H](CO[C@]2(C(=O)[O-])C[C@@H](O[C@]3(C(=O)[O-])C[C@@H](O)[C@@H](O)[C@@H]([C@H](O)CO)O3)[C@@H](O)[C@@H]([C@H](O)CO)O2)[C@H]1OP(=O)([O-])[O-]
- A-GLYCEROL-ESTER (MNXM490918; seedM:cpd22223), C4H7O4*, charge 0, SMILES [*]C(=O)OCC(O)CO
- hepta-acyl lipid A (E. coli) (MNXM737467; chebi:87048), C110H204N2O26P2, charge -4, SMILES CCCCCCCCCCCCCCCC(=O)O[C@H](CCCCCCCCCCC)CC(=O)N[C@H]1[C@@H](OP(=O)([O-])[O-])O[C@H](CO[C@@H]2O[C@H](CO)[C@@H](OP(=O)([O-])[O-])[C@H](OC(=O)C[C@@H](CCCCCCCCCCC)OC(=O)CCCCCCCCCCCCC)[C@H]2NC(=O)C[C@@H](CCCCCCCCCCC)OC(=O)CCCCCCCCCCC)[C@@H](O)[C@@H]1OC(=O)C[C@H](O)CCCCCCCCCCC

The same reaction in each source database:
- ModelSEED: kdo2-lipid a + Phospholipids = hepta-acylated KDO(2)-lipid (A) + A-GLYCEROL-ESTER

Names: RXN0-1842.c

Source identifiers: ModelSEED rxn25992
MetaNetX MNXR177625
